# CLTC mutation
KEGG variant 1213v1, Homo sapiens
Type: Loss of function
Gene: CLTC  clathrin heavy chain 1 isoform 1

Variations
- mutations; OmimVar: 118955

Networks
- Regulation of kinetochore-microtubule interactions (nt06515)
- Lysosome biogenesis (nt06550)

Diseases
- Autosomal dominant intellectual developmental disorder (H00773)

References
- DeMari J et al. CLTC as a clinically novel gene associated with multiple malformations and developmental delay. Am J Med Genet A 170A:958-66 (2016) PMID:26822784
